Pathway figure: Value of monitoring Nrf2 activity for the detection of chemical and oxidative stress
Paper: Value of monitoring Nrf2 activity for the detection of chemical and oxidative stress. Fiona E. Mutter, et al. Biochem Soc Trans. 2015 Aug 1;43(4):657-662. PMC4613517, F1
Possible Homo sapiens genes, matched automatically to the figure's text: CUL3, RBX1, CUL1, MAF, KEAP1
Possible Mus musculus genes, matched automatically to the figure's text: Cul3, Rbx1, Cul1, Maf, 106821731, Keap1

Caption: Under basal conditions, the cellular abundance and activity of Nrf2 is repressed through ubiquitination (Ub) via the cullin-dependant E3 ubiquitin ligase Cul3 bound to Keap1 homodimers or Cul1 bound to β-TrCP. The latter interaction is promoted via GSK-3β-mediated phosphorylation (P) of Nrf2. Chemical and oxidative stressors activate Nrf2 signalling via stimulation of the PI3K pathway or chemical/oxidative modifications of cysteine-containing pockets (diamonds) in Keap1. The latter process stabilizes the Keap1–Nrf2 complex, by inactivating Keap1 or stimulating the dissociation of Cul3, allowing newly-synthesized Nrf2 to accumulate in the cell and translocate to the nucleus, where it forms heterodimers with small Maf proteins and transactivates ARE-regulated genes to co-ordinate an adaptive response to chemical/oxidative stress.
